EC 6.1.1.10: methionine-tRNA ligase (BRENDA) (part 4 of 7)
Reaction: ATP + L-methionine + tRNAMet = AMP + diphosphate + L-methionyl-tRNAMet
IC50 in Trypanosoma brucei: 0.00497 mM for 1-(5-chloro-1H-imidazo[4,5-b]pyridin-2-yl)-N-(3,5-dichlorobenzyl)piperidin-4-amine (pH and temperature not specified in the publication) [Huang 2016]; 0.01 mM for (S)-1-(5-chloro-1H-imidazo[4,5-b]pyridin-2-yl)-N-(3,5-dichlorophenyl) piperidine-3-carboxamide (IC50 above 0.01 mM, pH and temperature not specified in the publication) [Huang 2016]; 0.01 mM for 5-chloro-2-(1-(3,5-dichlorophenethyl)piperidin-3-yl)-1H-imidazo[4,5-b]pyridine (IC50 above 0.01 mM, pH and temperature not specified in the publication) [Huang 2016]; 0.01 mM for (S)-3,5-dichloro-N-(1-(5-chloro-1H-imidazo[4,5-b]pyridin-2-yl)piperidin-3-yl)benzamide (pH and temperature not specified in the publication) [Huang 2016]; 0.000019 mM for N-(3-[[(3-chloro-5-methoxyphenyl)methyl]amino]propyl)-N'-thiophen-3-ylurea (pH and temperature not specified in the publication) [Koh 2014]; 0.000028 mM for N-(3-[[(3,5-dichlorophenyl)methyl]amino]propyl)-N'-thiophen-3-ylurea (pH and temperature not specified in the publication) [Koh 2014]; 0.000029 mM for N-(3-[[(3,5-dichlorophenyl)methyl]amino]propyl)-N'-(3-hydroxyphenyl)urea (pH and temperature not specified in the publication) [Koh 2014]; 0.000039 mM for N-(3-[[(3,5-dichlorophenyl)methyl]amino]propyl)-N'-(2-hydroxyphenyl)urea (pH and temperature not specified in the publication) [Koh 2014]; 0.000045 mM for N-(3-[[(3-chloro-5-methoxyphenyl)methyl]amino]propyl)-N'-phenylurea (pH and temperature not specified in the publication) [Koh 2014]; 0.000057 mM for N-(3-[[(3,5-dichlorophenyl)methyl]amino]propyl)-N'-phenylurea (pH and temperature not specified in the publication) [Koh 2014]; 0.000096 mM for N-(3-[[(3-cyanophenyl)methyl]amino]propyl)-N'-thiophen-3-ylurea (pH and temperature not specified in the publication) [Koh 2014]; 0.000198 mM for N-[3-([[5-chloro-2-hydroxy-3-(prop-2-en-1-yl)phenyl]methyl]amino)propyl]-N'-thiophen-3-ylurea (pH and temperature not specified in the publication) [Koh 2014]; 0.000316 mM for N-(3-[[(5-chloro-2-hydroxyphenyl)methyl]amino]propyl)-N'-thiophen-3-ylurea (pH and temperature not specified in the publication) [Koh 2014]; 0.000324 mM for N-(3-[[(2,5-dichlorothiophen-3-yl)methyl]amino]propyl)-N'-thiophen-3-ylurea (pH and temperature not specified in the publication) [Koh 2014]; 0.001231 mM for N-[3-[([5-chloro-3-(prop-2-en-1-yl)-2-[(prop-2-en-1-yl)oxy]phenyl]methyl)amino]propyl]-N'-thiophen-3-ylurea (pH and temperature not specified in the publication) [Koh 2014]; 0.00136 mM for N-(3-[[(2-methyl-1-benzothiophen-3-yl)methyl]amino]propyl)-N'-thiophen-3-ylurea (pH and temperature not specified in the publication) [Koh 2014]
IC50 in Trypanosoma brucei: 0.001678 mM for N-[3-([[2-(benzyloxy)-5-chloro-3-(prop-2-en-1-yl)phenyl]methyl]amino)propyl]-N'-thiophen-3-ylurea (pH and temperature not specified in the publication) [Koh 2014]; 10 mM for N-(3-[[(5-chloro-2-ethoxy-3-iodophenyl)methyl]amino]propyl)-N'-thiophen-3-ylurea (IC50 above 10 mM, pH and temperature not specified in the publication) [Koh 2014]
Function in Trypanosoma brucei: metabolism (the single MetRS of Trypanosoma brucei is essential for normal cell growth) [Shibata 2011]
Subunits in Trypanosoma brucei: homology modeling and ligand docking studies of trypanosomatid MetRS enzymes, structure comparisons, overview [Shibata 2011]
pH optimum in Trypanosoma brucei: 7.9 (assay at) [Shibata 2011]
Temperature optimum in Trypanosoma brucei: 22 °C (assay at room temperature) [Shibata 2011]
Crystal structure in Trypanosoma brucei: in complex with L-methionine and inhibitors, sitting drop vapor diffusion method, using 2.0-2.3 M (NH4)2SO4, 0.2 M NaCl, and 0.1 M sodium cacodylate (pH 6.0-6.6) [Koh 2012]; sitting drop vapor diffusion method, using 2.0-2.3 M (NH4)2SO4, 0.2 M NaCl and 0.1 M sodium cacodylate pH 6.2-6.8 [Koh 2014]
Cloning in Trypanosoma brucei: expressed in Escherichia coli BL21(DE3) cells [Koh 2012]; expressed in Escherichia coli [Koh 2014]
Purification in Trypanosoma brucei: Ni-NTA affinity column chromatography and Superdex 75 gel filtration [Koh 2012]; Ni-NTA column chromatography and Superdex 75 gel filtration [Koh 2014]
Application in Trypanosoma brucei: drug development (parasite MetRS is an attractive drug target due to its essential role in protein synthesis and cell survival. Comparative sequence analysis discloses differences between the trypanosome and mammalian methionyl-tRNA synthetases) [Shibata 2011]
Names used in Trypanosoma brucei: methionyl-tRNA synthetase [Shibata 2011, Koh 2012, Huang 2016, Koh 2014]; MetRS [Shibata 2011, Koh 2012, Huang 2016, Koh 2014]

Protein in Clostridioides difficile: studied in [Critchley 2009, Ochsner 2009, Eissa 2016]; metG (Q181D9) [Al-Moubarak 2010]
Natural substrates and products in Clostridioides difficile: ATP + L-methionine + tRNAMet -> AMP + diphosphate + L-methionyl-tRNAMet [Critchley 2009, Ochsner 2009, Al-Moubarak 2010, Eissa 2016]
Substrates and products in Clostridioides difficile: ATP + L-methionine + tRNAMet -> AMP + diphosphate + L-methionyl-tRNAMet (active site analysis and docking study, overview. Key residues are His53, Asp51 and Lys56 consistently forming H-bonding interactions with the carboxylic acid moiety of methionine. Ile12 forms a hydrogen bond with this moiety in different dockings and the residues Ile224, Val226 and Ala230 form a hydrophobic pocket) [Al-Moubarak 2010]; Met-tRNA anticodon interactions with the MetRS homology model, overview [Al-Moubarak 2010]
Cofactors in Clostridioides difficile: ATP [Critchley 2009, Ochsner 2009, Al-Moubarak 2010, Eissa 2016]
Metals and ions in Clostridioides difficile: Mg2+ (required) [Al-Moubarak 2010]; Zn2+ (zinc is an absolute requirement for enzyme activity, binding site residues, overview) [Al-Moubarak 2010]
Inhibitors (-) in Clostridioides difficile: REP3123 (active against a collection of 108 clinical isolates of Clostridium difficile and against epidemic, moxifloxacin-resistant BI/NAP1/027 strains) [Critchley 2009]; REP3123 [Ochsner 2009, Eissa 2016]; MetRS drug design and homology modelling, overview [Al-Moubarak 2010]; REP3123 (a selective and potent competitive, versus methionine not ATP, MetRS inhibitor, that strongly binds at the active site, docking study) [Al-Moubarak 2010]; (E)-N-[3-(1H-benzimidazol-1-yl)propyl]-1-(3,5-dimethoxyphenyl)methanimine [Eissa 2016]; (E)-N-[3-(1H-benzimidazol-1-yl)propyl]-1-(4-bromophenyl)methanimine [Eissa 2016]; (E)-N-[3-(1H-benzimidazol-1-yl)propyl]-1-(4-chlorophenyl)methanimine [Eissa 2016]; (E)-N-[3-(1H-benzimidazol-1-yl)propyl]-1-(4-methoxyphenyl)methanimine [Eissa 2016]; (E)-N-[3-(1H-benzimidazol-1-yl)propyl]-1-phenylmethanimine [Eissa 2016]; 3-(1H-benzimidazol-1-yl)-N-benzylpropan-1-amine [Eissa 2016]; 3-(1H-benzimidazol-1-yl)-N-[(3,5-dimethoxyphenyl)methyl]propan-1-amine [Eissa 2016]; 3-(1H-benzimidazol-1-yl)-N-[(4-bromophenyl)methyl]propan-1-amine [Eissa 2016]; 3-(1H-benzimidazol-1-yl)-N-[(4-chlorophenyl)methyl]propan-1-amine [Eissa 2016]; 3-(1H-benzimidazol-1-yl)-N-[(4-methoxyphenyl)methyl]propan-1-amine [Eissa 2016]; 9-(3-[(E)-[(3,5-dimethoxyphenyl)methylidene]amino]propyl)-9H-purin-6-amine [Eissa 2016]; 9-(3-[(E)-[(4-bromophenyl)methylidene]amino]propyl)-9H-purin-6-amine [Eissa 2016]; 9-(3-[(E)-[(4-chlorophenyl)methylidene]amino]propyl)-9H-purin-6-amine [Eissa 2016]; 9-(3-[(E)-[(4-methoxyphenyl)methylidene]amino]propyl)-9H-purin-6-amine [Eissa 2016]; 9-(3-[[(3,5-dimethoxyphenyl)methyl]amino]propyl)-9H-purin-6-amine [Eissa 2016]; 9-(3-[[(4-bromophenyl)methyl]amino]propyl)-9H-purin-6-amine [Eissa 2016]; 9-(3-[[(4-chlorophenyl)methyl]amino]propyl)-9H-purin-6-amine [Eissa 2016]; 9-(3-[[(4-methoxyphenyl)methyl]amino]propyl)-9H-purin-6-amine [Eissa 2016]; 9-[3-(benzylamino)propyl]-9H-purin-6-amine [Eissa 2016]; 9-[3-[(E)-benzylideneamino]propyl]-9H-purin-6-amine [Eissa 2016]
Ki in Clostridioides difficile: 0.00000002 mM for REP3123 (wild-type) [Critchley 2009]; 0.0000002 mM for REP3123 (mutant I57N) [Critchley 2009]; 0.00001 mM for REP3123 (mutant V216F/L203S) [Critchley 2009]; 0.000013 mM for REP3123 (mutant G54S) [Critchley 2009]; 0.000018 mM for REP3123 (mutant D229E) [Critchley 2009]; 0.00007 mM for REP3123 (mutant V216A) [Critchley 2009]; 0.000155 mM for REP3123 (mutant I57N/H101N) [Critchley 2009]; 0.000375 mM for REP3123 (mutant H101D) [Critchley 2009]; 0.0005 mM for REP3123 (mutant G54S/L203S) [Critchley 2009]; 0.001 mM for REP3123 (mutant H101N/G213C) [Critchley 2009]
KM in Clostridioides difficile: 0.00055 mM for tRNAMet (wild-type, second step of reaction, tRNA aminoacylation) [Critchley 2009]; 0.00064 mM for tRNAMet (mutant G54S/L203S, second step of reaction, tRNA aminoacylation) [Critchley 2009]; 0.00065 mM for tRNAMet (mutant D229E, second step of reaction, tRNA aminoacylation) [Critchley 2009]; 0.0008 mM for tRNAMet (mutant V216A, second step of reaction, tRNA aminoacylation) [Critchley 2009]; 0.00096 mM for tRNAMet (mutant V216F/L203S, second step of reaction, tRNA aminoacylation) [Critchley 2009]; 0.00102 mM for tRNAMet (mutant G54S, second step of reaction, tRNA aminoacylation) [Critchley 2009]; 0.00121 mM for tRNAMet (mutant I57N/H101N, second step of reaction, tRNA aminoacylation) [Critchley 2009]; 0.0026 mM for tRNAMet (mutant I57N, second step of reaction, tRNA aminoacylation) [Critchley 2009]; 0.006 mM for L-methionine (mutant I57N, first step of reaction, methionyl-adenylate formation) [Critchley 2009]; 0.017 mM for L-methionine (mutant V216A, first step of reaction, methionyl-adenylate formation) [Critchley 2009]; 0.025 mM for L-methionine (mutant V216F/L203S, first step of reaction, methionyl-adenylate formation) [Critchley 2009]; 0.025 mM for L-methionine (wild-type, first step of reaction, methionyl-adenylate formation) [Critchley 2009]; 0.055 mM for L-methionine (mutant G54S/L203S, first step of reaction, methionyl-adenylate formation) [Critchley 2009]; 0.092 mM for L-methionine (mutant D229E, first step of reaction, methionyl-adenylate formation) [Critchley 2009]; 0.16 mM for L-methionine (mutant G54S, first step of reaction, methionyl-adenylate formation) [Critchley 2009]; 0.19 mM for L-methionine (mutant I57N/H101N, first step of reaction, methionyl-adenylate formation) [Critchley 2009]; 0.375 mM for ATP (wild-type, first step of reaction, methionyl-adenylate formation) [Critchley 2009]; 0.44 mM for ATP (mutant G54S, first step of reaction, methionyl-adenylate formation) [Critchley 2009]; 0.475 mM for ATP (mutant H101N/G213C, first step of reaction, methionyl-adenylate formation) [Critchley 2009]; 0.7 mM for ATP (mutant H101D, first step of reaction, methionyl-adenylate formation) [Critchley 2009]; 0.78 mM for ATP (mutant V216A, first step of reaction, methionyl-adenylate formation) [Critchley 2009]; 0.85 mM for ATP (mutant V216F/L203S, first step of reaction, methionyl-adenylate formation) [Critchley 2009]; 0.98 mM for ATP (mutant D229E, first step of reaction, methionyl-adenylate formation) [Critchley 2009]
KM in Clostridioides difficile: 1 mM for ATP (mutant I57N, first step of reaction, methionyl-adenylate formation) [Critchley 2009]; 1.35 mM for ATP (mutant G54S/L203S, first step of reaction, methionyl-adenylate formation) [Critchley 2009]; 1.55 mM for L-methionine (mutant H101N/G213C, first step of reaction, methionyl-adenylate formation) [Critchley 2009]; 1.75 mM for ATP (mutant I57N/H101N, first step of reaction, methionyl-adenylate formation) [Critchley 2009]; 14.8 mM for L-methionine (mutant H101D, first step of reaction, methionyl-adenylate formation) [Critchley 2009]
kcat in Clostridioides difficile: 0.006 s-1 for tRNAMet (mutant V216F/L203S, second step of reaction, tRNA aminoacylation) [Critchley 2009]; 0.01 s-1 for tRNAMet (mutant G54S, second step of reaction, tRNA aminoacylation) [Critchley 2009]; 0.011 s-1 for tRNAMet (mutant G54S/L203S, second step of reaction, tRNA aminoacylation) [Critchley 2009]; 0.013 s-1 for tRNAMet (mutant I57N/H101N, second step of reaction, tRNA aminoacylation) [Critchley 2009]; 0.017 s-1 for tRNAMet (mutant I57N, second step of reaction, tRNA aminoacylation) [Critchley 2009]; 0.023 s-1 for tRNAMet (mutant D229E, second step of reaction, tRNA aminoacylation) [Critchley 2009]; 0.055 s-1 for tRNAMet (mutant V216A, second step of reaction, tRNA aminoacylation) [Critchley 2009]; 0.08 s-1 for tRNAMet (wild-type, second step of reaction, tRNA aminoacylation) [Critchley 2009]; 4 s-1 for L-methionine (mutant G54S, first step of reaction, methionyl-adenylate formation) [Critchley 2009]; 6 s-1 for L-methionine (mutant I57N/H101N, first step of reaction, methionyl-adenylate formation) [Critchley 2009]; 8 s-1 for L-methionine (mutant H101N/G213C, first step of reaction, methionyl-adenylate formation) [Critchley 2009]; 15 s-1 for L-methionine (mutant G54S/L203S, first step of reaction, methionyl-adenylate formation) [Critchley 2009]; 15 s-1 for L-methionine (mutant H101D, first step of reaction, methionyl-adenylate formation) [Critchley 2009]; 15 s-1 for L-methionine (mutant I57N, first step of reaction, methionyl-adenylate formation) [Critchley 2009]; 23 s-1 for L-methionine (wild-type, first step of reaction, methionyl-adenylate formation) [Critchley 2009]; 25 s-1 for L-methionine (mutant V216A, first step of reaction, methionyl-adenylate formation) [Critchley 2009]; 25 s-1 for L-methionine (mutant V216F/L203S, first step of reaction, methionyl-adenylate formation) [Critchley 2009]; 33 s-1 for L-methionine (mutant D229E, first step of reaction, methionyl-adenylate formation) [Critchley 2009]
Variants in Clostridioides difficile: D229E (spontaneous resistant mutant, first step) [Critchley 2009]; D229N (serial passage mutant) [Critchley 2009]; D229N (spontaneous resistant mutant, first step) [Critchley 2009]; G213C (spontaneous resistant mutant, first step) [Critchley 2009]; G213D (spontaneous resistant mutant, first step) [Critchley 2009]; G54A (spontaneous resistant mutant, first step) [Critchley 2009]; G54C (spontaneous resistant mutant, first step) [Critchley 2009]; G54S (spontaneous resistant mutant, first step) [Critchley 2009]; G54S/L203S (spontaneous resistant mutant, second step) [Critchley 2009]; H101D (spontaneous resistant mutant, first step) [Critchley 2009]; H101L (spontaneous resistant mutant, first step) [Critchley 2009]; H101N (spontaneous resistant mutant, first step) [Critchley 2009]; H101N/G213C (spontaneous resistant mutant, second step) [Critchley 2009]; I105M/G213D (spontaneous resistant mutant, second step) [Critchley 2009]; I57N (spontaneous resistant mutant, first step) [Critchley 2009]; I57N/H101N (spontaneous resistant mutant, second step) [Critchley 2009]; T236K (spontaneous resistant mutant, first step) [Critchley 2009]; V216A (spontaneous resistant mutant, first step) [Critchley 2009]; V216F/L203S (spontaneous resistant mutant, second step) [Critchley 2009]
Subunits in Clostridioides difficile: secondary structure and three-dimensional structure molecular modeling, model validation, overview [Al-Moubarak 2010]
Cloning in Clostridioides difficile: full-length MetRS with an N-terminal His-tag is overexpressed in Escherichia coli [Critchley 2009]; MetRS DNA and amino acid sequence analysis, phylogenetic tree [Al-Moubarak 2010]
Purification in Clostridioides difficile: using Ni-affinity and SourceQ anion exchange chromatography [Critchley 2009]
Application in Clostridioides difficile: medicine (REP3123 represents a promising narrow spectrum, new mode-of-action agent with an excellent microbiological profile that warrants its further evaluation as a novel drug to combat Clostridium difficile infections) [Critchley 2009]; medicine (REP3123 is a fully synthetic methionyl-tRNA synthase inhibitor in pre-clinical development as a novel agent to treat Clostridium difficile infection, CDI) [Ochsner 2009]
Names used in Clostridioides difficile: methionyl-tRNA synthetase [Critchley 2009, Ochsner 2009]; MetRS [Critchley 2009, Ochsner 2009, Al-Moubarak 2010, Eissa 2016]; Methionyl tRNA synthetase [Al-Moubarak 2010, Eissa 2016]

Protein in Enterococcus faecalis: studied in [Tandon 2004, Jarvest 2004]
Inhibitors (-) in Enterococcus faecalis: 1-[1-[2-(2,4-dichloro-phenyl)-5-oxo-oxazol-4-ylidene]-butyl]-azetidine-2-carboxylic acid [1-carbamoyl-2-(4-hydroxy-phenyl)-ethyl]-amide (IC50 is 0.0035 mM) [Tandon 2004]; 1-[1-[2-(2,4-dichloro-phenyl)-5-oxo-oxazol-4-ylidene]-butyl]-pyrrolidine-2-carboxylic acid [1-carbamoyl-2-(4-hydroxy-phenyl)-ethyl]-amide (IC50 is 0.099 mM) [Tandon 2004]; 1-[1-[2-(2,4-dichloro-phenyl)-5-oxo-oxazol-4-ylidene]-ethyl]-pyrrolidine-2-carboxylic acid [1-carbamoyl-2-(4-hydroxy-phenyl)-ethyl]-amide (IC50 is 0.0066 mM) [Tandon 2004]; 1-[1-[2-(2,4-dichloro-phenyl)-5-oxo-oxazol-4-ylidene]-propyl]-azetidine-2-carboxylic acid [1-carbamoyl-2-(4-hydroxy-phenyl)-ethyl]-amide (IC50 is 0.0035 mM) [Tandon 2004]; 1-[1-[2-(2,4-dichloro-phenyl)-5-oxo-oxazol-4-ylidene]-propyl]-pyrrolidine-2-carboxylic acid [1-carbamoyl-2-(4-hydroxy-phenyl)-ethyl]-amide (IC50 is 0.0013 mM) [Tandon 2004]; 1-[1-[2-(4-bromo-phenyl)-5-oxo-oxazol-4-ylidene]-butyl]-azetidine-2-carboxylic acid [1-carbamoyl-2-(4-hydroxy-phenyl)-ethyl]-amide (IC50 is above 0.001 mM) [Tandon 2004]; 1-[1-[2-(4-bromo-phenyl)-5-oxo-oxazol-4-ylidene]-butyl]-pyrrolidine-2-carboxylic acid [1-carbamoyl-2-(4-hydroxy-phenyl)-ethyl]-amide (IC50 is 0.0031 mM) [Tandon 2004]; 1-[1-[2-(4-bromo-phenyl)-5-oxo-oxazol-4-ylidene]-ethyl]-pyrrolidine-2-carboxylic acid [1-carbamoyl-2-(4-hydroxy-phenyl)-ethyl]-amide (IC50 is above 0.1 mM) [Tandon 2004]; 1-[1-[2-(4-bromo-phenyl)-5-oxo-oxazol-4-ylidene]-propyl]-azetidine-2-carboxylic acid [1-carbamoyl-2-(4-hydroxy-phenyl)-ethyl]-amide (IC50 is 0.099 mM) [Tandon 2004]; 1-[1-[2-(4-bromo-phenyl)-5-oxo-oxazol-4-ylidene]-propyl]-pyrrolidine-2-carboxylic acid [1-carbamoyl-2-(4-hydroxy-phenyl)-ethyl]-amide (IC50 is 0.0059 mM) [Tandon 2004]; 1-[2-(2,4-dichloro-phenyl)-5-oxo-oxazol-4-ylidenemethyl]-azetidine-2-carboxylic acid [1-carbamoyl-2-(4-hydroxy-phenyl)-ethyl]-amide (IC50 is above 0.1 mM) [Tandon 2004]; 1-[2-(2,4-dichloro-phenyl)-5-oxo-oxazol-4-ylidenemethyl]-piperidine-3-carboxylic acid [1-carbamoyl-2-(4-hydroxy-phenyl)-ethyl]-amide [Tandon 2004]; 1-[2-(2,4-dichloro-phenyl)-5-oxo-oxazol-4-ylidenemethyl]-piperidine-4-carboxylic acid [1-carbamoyl-2-(4-hydroxy-phenyl)-ethyl]-amide [Tandon 2004]; 1-[2-(2,4-dichloro-phenyl)-5-oxo-oxazol-4-ylidenemethyl]-pyrrolidine-2-carboxylic acid [1-carbamoyl-2-(4-hydroxy-phenyl)-ethyl]-amide (IC50 is above 0.1 mM) [Tandon 2004]; 1-[2-(4-bromo-phenyl)-5-oxo-oxazol-4-ylidenemethyl]-azetidine-2-carboxylic acid [1-carbamoyl-2-(4-hydroxy-phenyl)-ethyl]-amide (IC50 is above 0.1 mM) [Tandon 2004]
Inhibitors (-) in Enterococcus faecalis: 1-[2-(4-bromo-phenyl)-5-oxo-oxazol-4-ylidenemethyl]-piperidine-2-carboxylic acid [1-carbamoyl-2-(4-hydroxy-phenyl)-ethyl]-amide [Tandon 2004]; 1-[2-(4-bromo-phenyl)-5-oxo-oxazol-4-ylidenemethyl]-piperidine-3-carboxylic acid [1-carbamoyl-2-(4-hydroxy-phenyl)-ethyl]-amide [Tandon 2004]; 1-[2-(4-bromo-phenyl)-5-oxo-oxazol-4-ylidenemethyl]-piperidine-4-carboxylic acid [1-carbamoyl-2-(4-hydroxy-phenyl)-ethyl]-amide [Tandon 2004]; 1-[2-(4-bromo-phenyl)-5-oxo-oxazol-4-ylidenemethyl]-pyrrolidine-2-carboxylic acid [1-carbamoyl-2-(4-hydroxy-phenyl)-ethyl]-amide [Tandon 2004]; 1-[2-(4-dichloro-phenyl)-5-oxo-oxazol-4-ylidenemethyl]-piperidine-2-carboxylic acid [1-carbamoyl-2-(4-hydroxy-phenyl)-ethyl]-amide [Tandon 2004]; 1-[[2-(2,4-dichloro-phenyl)-5-oxo-oxazol-4-ylidene]-phenyl-methyl]-pyrrolidine-2-carboxylic acid [1-carbamoyl-2-(4-hydroxy-phenyl)-ethyl]-amide (IC50 is 0.027 mM) [Tandon 2004]; 1-[[2-(4-bromo-phenyl)-5-oxo-oxazol-4-ylidene]-phenyl-methyl]-pyrrolidine-2-carboxylic acid [1-carbamoyl-2-(4-hydroxy-phenyl)-ethyl]-amide (IC50 is 0.0061 mM) [Tandon 2004]; structure-activity relationships of inhibitor derived from an oxazolone-dipeptide scaffold [Tandon 2004]; 1-[3-[(3,5-dibromobenzyl)amino]propyl]-3-phenylurea [Jarvest 2004]; 2-([3-[(2,3,5-trichlorobenzyl)amino]propyl]amino)-4H-chromen-4-one [Jarvest 2004]; 2-([3-[(2,3,5-trichlorobenzyl)amino]propyl]amino)quinolin-4(1H)-one [Jarvest 2004]; 2-([3-[(2,4-dibromo-6-ethoxybenzyl)amino]propyl]amino)quinazolin-4(1H)-one [Jarvest 2004]; 2-([3-[(2,4-dibromo-6-ethoxybenzyl)amino]propyl]amino)thieno[3,2-d]pyrimidin-4(1H)-one [Jarvest 2004]; 2-([3-[(2,4-dichloro-6-ethoxybenzyl)amino]propyl]amino)quinazolin-4(1H)-one [Jarvest 2004]; 2-([3-[(2,4-dichloro-6-ethoxybenzyl)amino]propyl]amino)thieno[3,2-d]pyrimidin-4(1H)-one [Jarvest 2004]; 2-([3-[(2-bromo-4-chloro-6-ethoxybenzyl)amino]propyl]amino)quinazolin-4(1H)-one [Jarvest 2004]; 2-([3-[(2-bromo-4-chloro-6-ethoxybenzyl)amino]propyl]amino)thieno[3,2-d]pyrimidin-4(1H)-one [Jarvest 2004]; 2-([3-[(2-bromo-6-ethoxy-4-methoxybenzyl)amino]propyl]amino)quinazolin-4(1H)-one [Jarvest 2004]; 2-([3-[(2-bromo-6-ethoxy-4-methoxybenzyl)amino]propyl]amino)thieno[3,2-d]pyrimidin-4(1H)-one [Jarvest 2004]; 2-([3-[(3,4-dichlorobenzyl)amino]propyl]thio)quinolin-4(1H)-one [Jarvest 2004]; 2-([3-[(3,5-dibromobenzyl)amino]propyl]amino)-1,5,6,7-tetrahydro-4H-cyclopenta[d]pyrimidin-4-one [Jarvest 2004]; 2-([3-[(3,5-dibromobenzyl)amino]propyl]amino)-1H-indole-3-carbonitrile [Jarvest 2004]
Inhibitors (-) in Enterococcus faecalis: 2-([3-[(3,5-dibromobenzyl)amino]propyl]amino)-6-phenylpyrimidin-4(1H)-one [Jarvest 2004]; 2-([3-[(3,5-dibromobenzyl)amino]propyl]amino)quinazolin-4(1H)-one [Jarvest 2004]; 2-([3-[(3,5-dibromobenzyl)amino]propyl]amino)quinolin-4(1H)-one [Jarvest 2004]; 2-([3-[(3,5-dibromobenzyl)amino]propyl]amino)thieno[2,3-d]pyrimidin-4(1H)-one [Jarvest 2004]; 2-([3-[(3,5-dibromobenzyl)amino]propyl]amino)thieno[3,2-d]pyrimidin-4(1H)-one [Jarvest 2004]; 2-([3-[(5,7-dibromo-1,2,3,4-tetrahydroquinolin-4-yl)amino]propyl]amino)thieno[3,2-d]pyrimidin-4(1H)-one [Jarvest 2004]; 2-([3-[(7-bromo-5-chloro-1,2,3,4-tetrahydroquinolin-4-yl)amino]propyl]amino)quinazolin-4(1H)-one [Jarvest 2004]; 2-([3-[(7-bromo-5-chloro-1,2,3,4-tetrahydroquinolin-4-yl)amino]propyl]amino)thieno[3,2-d]pyrimidin-4(1H)-one [Jarvest 2004]; 2-([3-[(7-ethyl-5-iodo-1,2,3,4-tetrahydroquinolin-4-yl)amino]propyl]amino)quinazolin-4(1H)-one [Jarvest 2004]; 2-([3-[(7-ethyl-5-iodo-1,2,3,4-tetrahydroquinolin-4-yl)amino]propyl]amino)thieno[3,2-d]pyrimidin-4(1H)-one [Jarvest 2004]; 2-chloro-4-[(4-methoxybenzyl)oxy]quinoline [Jarvest 2004]; 2-[3-[(3,4-dichlorobenzyl)amino]propoxy]quinolin-4(1H)-one [Jarvest 2004]; 3-([3-[(2,3,5-trichlorobenzyl)amino]propyl]amino)-1,4-dihydronaphthalen-1-ol [Jarvest 2004]; 4-methoxybenzyloxy-quinoline [Jarvest 2004]; 5-([3-[(3,5-dibromobenzyl)amino]propyl]amino)thieno[3,2-b]pyridin-7(4H)-one [Jarvest 2004]; 6-([3-[(3,5-dibromobenzyl)amino]propyl]amino)thieno[2,3-b]pyridin-4(7H)-one [Jarvest 2004]; antibacterial potency of the inhibitors, structure-activity relationships, inhibition mechanism, the quinolone moiety of the right hand side pharmacophore is crucial for enzyme inhibition, overview [Jarvest 2004]; N-(1,4-dihydroquinolin-2-yl)-N'-(2,3,5-trichlorobenzyl)propane-1,3-diamine [Jarvest 2004]; N-(3,5-dibromobenzyl)-N'-1H-imidazo[4,5-b]pyridin-2-ylpropane-1,3-diamine [Jarvest 2004]; N-(6,8-dibromo-1,2,3,4-tetrahydroquinolin-4-yl)-N'-1H-imidazo[4,5-b]pyridin-2-ylpropane-1,3-diamine [Jarvest 2004]; N-(7-ethyl-5-iodo-1,2,3,4-tetrahydroquinolin-4-yl)-N'-1H-imidazo[4,5-b]pyridin-2-ylpropane-1,3-diamine [Jarvest 2004]; N-1H-benzimidazol-2-yl-N'-(2,4-dibromo-6-ethoxybenzyl)propane-1,3-diamine [Jarvest 2004]; N-1H-benzimidazol-2-yl-N'-(2,4-dichloro-6-ethoxybenzyl)propane-1,3-diamine [Jarvest 2004]; N-1H-benzimidazol-2-yl-N'-(2-bromo-4-chloro-6-ethoxybenzyl)propane-1,3-diamine [Jarvest 2004]; N-1H-benzimidazol-2-yl-N'-(2-bromo-6-ethoxy-4-methoxybenzyl)propane-1,3-diamine [Jarvest 2004]
Inhibitors (-) in Enterococcus faecalis: N-1H-benzimidazol-2-yl-N'-(3,5-dibromobenzyl)propane-1,3-diamine [Jarvest 2004]; N-1H-benzimidazol-2-yl-N'-(5,7-dibromo-1,2,3,4-tetrahydroquinolin-4-yl)propane-1,3-diamine [Jarvest 2004]; N-1H-benzimidazol-2-yl-N'-(7-ethyl-5-iodo-1,2,3,4-tetrahydroquinolin-4-yl)propane-1,3-diamine [Jarvest 2004]; N-[(4R)-6,8-dibromo-1,2,3,4-tetrahydroquinolin-4-yl]-N'-1H-imidazo[4,5-b]pyridin-2-ylpropane-1,3-diamine [Jarvest 2004]; N-[(4S)-6,8-dibromo-1,2,3,4-tetrahydroquinolin-4-yl]-N'-1H-imidazo[4,5-b]pyridin-2-ylpropane-1,3-diamine [Jarvest 2004]; [3-[4-(4-Methoxy-benzyloxy)-quinolin-2-ylsulfanyl]-propyl]-carbamic acid tert-butyl ester [Jarvest 2004]
IC50 in Enterococcus faecalis: 0.001 mM for 1-[1-[2-(4-bromo-phenyl)-5-oxo-oxazol-4-ylidene]-butyl]-azetidine-2-carboxylic acid [1-carbamoyl-2-(4-hydroxy-phenyl)-ethyl]-amide (IC50 is above 0.001 mM) [Tandon 2004]; 0.0013 mM for 1-[1-[2-(2,4-dichloro-phenyl)-5-oxo-oxazol-4-ylidene]-propyl]-pyrrolidine-2-carboxylic acid [1-carbamoyl-2-(4-hydroxy-phenyl)-ethyl]-amide (IC50 is 0.0013 mM) [Tandon 2004]; 0.0031 mM for 1-[1-[2-(4-bromo-phenyl)-5-oxo-oxazol-4-ylidene]-butyl]-pyrrolidine-2-carboxylic acid [1-carbamoyl-2-(4-hydroxy-phenyl)-ethyl]-amide (IC50 is 0.0031 mM) [Tandon 2004]; 0.0035 mM for 1-[1-[2-(2,4-dichloro-phenyl)-5-oxo-oxazol-4-ylidene]-propyl]-azetidine-2-carboxylic acid [1-carbamoyl-2-(4-hydroxy-phenyl)-ethyl]-amide (IC50 is 0.0035 mM) [Tandon 2004]; 0.0035 mM for 1-[1-[2-(2,4-dichloro-phenyl)-5-oxo-oxazol-4-ylidene]-butyl]-azetidine-2-carboxylic acid [1-carbamoyl-2-(4-hydroxy-phenyl)-ethyl]-amide (IC50 is 0.0035 mM) [Tandon 2004]; 0.0059 mM for 1-[1-[2-(4-bromo-phenyl)-5-oxo-oxazol-4-ylidene]-propyl]-pyrrolidine-2-carboxylic acid [1-carbamoyl-2-(4-hydroxy-phenyl)-ethyl]-amide (IC50 is 0.0059 mM) [Tandon 2004]; 0.0061 mM for 1-[[2-(4-bromo-phenyl)-5-oxo-oxazol-4-ylidene]-phenyl-methyl]-pyrrolidine-2-carboxylic acid [1-carbamoyl-2-(4-hydroxy-phenyl)-ethyl]-amide (IC50 is 0.0061 mM) [Tandon 2004]; 0.0066 mM for 1-[1-[2-(2,4-dichloro-phenyl)-5-oxo-oxazol-4-ylidene]-ethyl]-pyrrolidine-2-carboxylic acid [1-carbamoyl-2-(4-hydroxy-phenyl)-ethyl]-amide (IC50 is 0.0066 mM) [Tandon 2004]; 0.027 mM for 1-[[2-(2,4-dichloro-phenyl)-5-oxo-oxazol-4-ylidene]-phenyl-methyl]-pyrrolidine-2-carboxylic acid [1-carbamoyl-2-(4-hydroxy-phenyl)-ethyl]-amide (IC50 is 0.027 mM) [Tandon 2004]; 0.099 mM for 1-[1-[2-(2,4-dichloro-phenyl)-5-oxo-oxazol-4-ylidene]-butyl]-pyrrolidine-2-carboxylic acid [1-carbamoyl-2-(4-hydroxy-phenyl)-ethyl]-amide (IC50 is 0.099 mM) [Tandon 2004]; 0.099 mM for 1-[1-[2-(4-bromo-phenyl)-5-oxo-oxazol-4-ylidene]-propyl]-azetidine-2-carboxylic acid [1-carbamoyl-2-(4-hydroxy-phenyl)-ethyl]-amide (IC50 is 0.099 mM) [Tandon 2004]; 0.1 mM for 1-[2-(2,4-dichloro-phenyl)-5-oxo-oxazol-4-ylidenemethyl]-pyrrolidine-2-carboxylic acid [1-carbamoyl-2-(4-hydroxy-phenyl)-ethyl]-amide (IC50 is above 0.1 mM) [Tandon 2004]; 0.1 mM for 1-[2-(2,4-dichloro-phenyl)-5-oxo-oxazol-4-ylidenemethyl]-azetidine-2-carboxylic acid [1-carbamoyl-2-(4-hydroxy-phenyl)-ethyl]-amide (IC50 is above 0.1 mM) [Tandon 2004]; 0.1 mM for 1-[2-(4-bromo-phenyl)-5-oxo-oxazol-4-ylidenemethyl]-azetidine-2-carboxylic acid [1-carbamoyl-2-(4-hydroxy-phenyl)-ethyl]-amide (IC50 is above 0.1 mM) [Tandon 2004]
IC50 in Enterococcus faecalis: 0.1 mM for 1-[1-[2-(4-bromo-phenyl)-5-oxo-oxazol-4-ylidene]-ethyl]-pyrrolidine-2-carboxylic acid [1-carbamoyl-2-(4-hydroxy-phenyl)-ethyl]-amide (IC50 is above 0.1 mM) [Tandon 2004]
Names used in Enterococcus faecalis: Methionyl tRNA synthetase [Tandon 2004, Jarvest 2004]; MetRS [Tandon 2004]; MRS [Jarvest 2004]

Protein in Saccharomyces cerevisiae: studied in [Jakubowski 1993]; a strain carrying the MES1 structure gene on a high copy number plasmid (pFL1) [Fasiolo 1985]; 2 cytoplasmic and mitochondrial isozymes [Senger 2001]; MES1 (P00958) [Simader 2006]
Reaction and mechanism in Saccharomyces cerevisiae: ATP + L-methionine + tRNAMet = AMP + diphosphate + L-methionyl-tRNAMet (amino acid residues D138, R139, and F135 are important for activity) [Senger 2001]
Natural substrates and products in Saccharomyces cerevisiae: ATP + L-homocysteine + tRNAMet -> ? (edition and aminoacylation by cytoplasmic and mitochondrial isozyme) [Senger 2001]; ATP + L-methionine + tRNAMet -> AMP + diphosphate + L-methionyl-tRNAMet (initiator and elongation tRNAMet, cytoplasmic and mitochondrial isozyme) [Senger 2001]; ATP + L-methionine + tRNAMet -> AMP + diphosphate + L-methionyl-tRNAMet [Simader 2006]
Substrates and products in Saccharomyces cerevisiae: ATP + L-methionine + tRNAMet -> AMP + diphosphate + L-methionyl-tRNAMet [Jakubowski 1993, Fasiolo 1985]; homocysteine thiolactone is formed as a product of an error-editing reaction, which prevents incorporation of homocysteine into tRNA and protein (not enzyme from temperature-sensitive mutant of CHO-cells, at non-permissive temperature) [Jakubowski 1993]; CoA + L-methionine -> Met-S-CoA [Senger 2001]; the isozymes also perform the ATP-diphosphate exchange reaction [Senger 2001]; MetRS interacts with the accessory protein Arc1p, interaction mode and structure, overview [Simader 2006]
Cofactors in Saccharomyces cerevisiae: ATP [Senger 2001, Simader 2006]
Metals and ions in Saccharomyces cerevisiae: Zn2+ (2 binding sites, 0.14 mM tightly bound zinc is present in 1 mol of cytoplasmic isozyme, but not in the mitochondrial one, required for stability and activity of the cytoplasmic isozyme) [Senger 2001]; Mg2+ [Simader 2006]
Activators (+) in Saccharomyces cerevisiae: Arc1p (accessory protein Arc1p, SwissProt ID P46672) [Simader 2006]; Arc1p-N (residues 1-122 of Arc1p, recombinantly expressed, crystal structure analysis, three interacting domains, MetRS-NArc1p-N hetero-dimer resembles a classical GST homo-dimer, overview) [Simader 2006]; Arc1p-N (residues 1-122 of Arc1p, recombinantly expressed, crystal structure analysis, three interacting domains, MetRS-N-Arc1p-N hetero-dimer resembles a classical GST homo-dimer, overview) [Simader 2006]
Inhibitors (-) in Saccharomyces cerevisiae: 1,10-phenanthroline (complete inhibition of the cytoplasmic isozyme at 1 mM) [Senger 2001]
KM in Saccharomyces cerevisiae: 0.001 mM for tRNAMet [Fasiolo 1985]; 0.005 mM for Met [Fasiolo 1985]; 0.0004 mM for tRNAMet (recombinant mitochondrial isozyme as GST-fusion protein, pH 7.8, 25°C) [Senger 2001]; 0.009 mM for tRNAMet (recombinant cytoplasmic isozyme, pH 7.8, 25°C) [Senger 2001]; 0.015 mM for tRNAMet (recombinant cytoplasmic isozyme as GST-fusion protein, pH 7.8, 25°C) [Senger 2001]; 1.2 mM for CoA (methionylation reaction, cytoplasmic isozyme, pH 7.8, 25°C) [Senger 2001]; 1.8 mM for L-homocysteine (editing reaction, mitochondrial isozyme, pH 7.8, 25°C) [Senger 2001]; 3.1 mM for L-homocysteine (editing reaction, cytoplasmic isozyme, pH 7.8, 25°C) [Senger 2001]; 6.3 mM for CoA (methionylation reaction, mitochondrial isozyme, pH 7.8, 25°C) [Senger 2001]
kcat in Saccharomyces cerevisiae: 3-6 s-1 for Met-tRNAMet [Fasiolo 1985]; 0.2 s-1 for tRNAMet (recombinant mitochondrial isozyme as GST-fusion protein, pH 7.8, 25°C) [Senger 2001]; 0.5 s-1 for L-homocysteine (editing reaction, mitochondrial isozyme, pH 7.8, 25°C) [Senger 2001]; 0.69 s-1 for L-homocysteine (editing reaction, cytoplasmic isozyme, pH 7.8, 25°C) [Senger 2001]; 0.7 s-1 for CoA (methionylation reaction, cytoplasmic isozyme, pH 7.8, 25°C) [Senger 2001]; 1 s-1 for tRNAMet (recombinant cytoplasmic isozyme as GST-fusion protein, pH 7.8, 25°C) [Senger 2001]; 1.3 s-1 for tRNAMet (recombinant cytoplasmic isozyme, pH 7.8, 25°C) [Senger 2001]; 1.6 s-1 for CoA (methionylation reaction, mitochondrial isozyme, pH 7.8, 25°C) [Senger 2001]; 6.08 s-1 for L-homocysteine (editing reaction, cytoplasmic isozyme, pH 7.8, 25°C) [Senger 2001]
Localisation in Saccharomyces cerevisiae: cytoplasm [Fasiolo 1985, Simader 2006]; cytoplasm (cytoplasmic isozyme has a zinc-finger motif and an insertion domain that divides the nucleotide-binding fold into 2 halves) [Senger 2001]; mitochondrion (mitochondrial isozyme contains no zinc-finger motif and no insertion domain in the nucleotide-binding fold) [Senger 2001]
Variants in Saccharomyces cerevisiae: a strain carrying the MES1 structure gene on a high copy number plasmid, pFL1 [Fasiolo 1985]; A355C (site-directed mutagenesis, 115% activity compared to the wild-type enzyme, in vivo complementation of a deficient yeast strain) [Senger 2001]; C337A/C340A (site-directed mutagenesis, inactive) [Senger 2001]; C350A (site-directed mutagenesis, 1.5% activity compared to the wild-type enzyme, no in vivo complementation of a deficient yeast strain) [Senger 2001]; C350A/C353A (site-directed mutagenesis, inactive) [Senger 2001]; C353A (site-directed mutagenesis, catalytically inactive, no in vivo complementation of a deficient yeast strain) [Senger 2001]; C367A (site-directed mutagenesis, catalytically inactive, no in vivo complementation of a deficient yeast strain, mutant shows a second zinc-binding knuckle structure) [Senger 2001]; D348G (site-directed mutagenesis, 4.7% activity compared to the wild-type enzyme, in vivo complementation of a deficient yeast strain) [Senger 2001]; D370A (site-directed mutagenesis, 8.7% activity compared to the wild-type enzyme, in vivo complementation of a deficient yeast strain) [Senger 2001]; G347R (site-directed mutagenesis, catalytically inactive, no in vivo complementation of a deficient yeast strain) [Senger 2001]; I363N (site-directed mutagenesis, 84% activity compared to the wild-type enzyme, in vivo complementation of a deficient yeast strain) [Senger 2001]; construction of an inactive strain by gene disruption [Senger 2001]; P338I (site-directed mutagenesis, 74% activity compared to the wild-type enzyme, in vivo complementation of a deficient yeast strain) [Senger 2001]
Subunits in Saccharomyces cerevisiae: monomer (1 * 80000, SDS-PAGE) [Fasiolo 1985]; MetRS shows domain swapping [Simader 2006]
Molecular weight in Saccharomyces cerevisiae: 80000 Da (gel filtration) [Fasiolo 1985]

References:
[Jakubowski 1993] Jakubowski, H.; Goldman, E. Synthesis of homocysteine thiolactone by methionyl-tRNA synthetase in cultured mammalian cells (1993), FEBS Lett., 317, 237-240.
[Fasiolo 1985] Fasiolo,F.; Gibson, B.W.; Walter, P.; Chatton, B.; Biemann, K.; Boulanger, Y. Cytoplasmic methionyl-tRNA synthetase from bakers' yeast. A monomer with a post-translationally modified N-terminus (1985), J. Biol. Chem., 260, 15571-15576.
[Senger 2001] Senger, B.; Despons, L.; Walter, P.; Jakubowski, H.; Fasiolo, F. Yeast cytoplasmic and mitochondrial methionyl-tRNA synthetases: two structural frameworks for identical functions (2001), J. Mol. Biol., 311, 205-216.
[Tandon 2004] Tandon, M.; Coffen, D.L.; Gallant, P.; Keith, D.; Ashwell, M.A. Potent and selective inhibitors of bacterial methionyl tRNA synthetase derived from an oxazolone-dipeptide scaffold (2004), Bioorg. Med. Chem. Lett., 14, 1909-1911.
[Jarvest 2004] Jarvest, R.L.; Armstrong, S.A.; Berge, J.M.; Brown, P.; Elder, J.S.; Brown, M.J.; Copley, R.C.; Forrest, A.K.; Hamprecht, D.W.; O'Hanlon, P.J.; Mitchell, D.J.; Rittenhouse, S.; Witty, D.R. Definition of the heterocyclic pharmacophore of bacterial methionyl tRNA synthetase inhibitors: potent antibacterially active non-quinolone analogues (2004), Bioorg. Med. Chem. Lett., 14, 3937-3941.
[Simader 2006] Simader, H.; Hothorn, M.; Koehler, C.; Basquin, J.; Simos, G.; Suck, D. Structural basis of yeast aminoacyl-tRNA synthetase complex formation revealed by crystal structures of two binary sub-complexes (2006), Nucleic Acids Res., 34, 3968-3979.
[Critchley 2009] Critchley, I.A.; Green, L.S.; Young, C.L.; Bullard, J.M.; Evans, R.J.; Price, M.; Jarvis, T.C.; Guiles, J.W.; Janjic, N.; Ochsner, U.A. Spectrum of activity and mode of action of REP3123, a new antibiotic to treat Clostridium difficile infections (2009), J. Antimicrob. Chemother., 63, 954-963.
[Ochsner 2009] Ochsner, U.A.; Bell, S.J.; OLeary, A.L.; Hoang, T.; Stone, K.C.; Young, C.L.; Critchley, I.A.; Janjic, N. Inhibitory effect of REP3123 on toxin and spore formation in Clostridium difficile, and in vivo efficacy in a hamster gastrointestinal infection model (2009), J. Antimicrob. Chemother., 63, 964-971.
[Shibata 2011] Shibata, S.; Gillespie, J.R.; Kelley, A.M.; Napuli, A.J.; Zhang, Z.; Kovzun, K.V.; Pefley, R.M.; Lam, J.; Zucker, F.H.; Van Voorhis, W.C.; Merritt, E.A.; Hol, W.G.; Verlinde, C.L.; Fan, E.; Buckner, F.S. Selective inhibitors of methionyl-tRNA synthetase have potent activity against Trypanosoma brucei infection in mice (2011), Antimicrob. Agents Chemother., 55, 1982-1989.
[Al-Moubarak 2010] Al-Moubarak, E.; Simons, C. A homology model for Clostridium difficile methionyl tRNA synthetase: active site analysis and docking interactions (2010), J. Mol. Model., 17, 1679-1693.
[Koh 2012] Koh, C.Y.; Kim, J.E.; Shibata, S.; Ranade, R.M.; Yu, M.; Liu, J.; Gillespie, J.R.; Buckner, F.S.; Verlinde, C.L.; Fan, E.; Hol, W.G. Distinct states of methionyl-tRNA synthetase indicate inhibitor binding by conformational selection (2012), Structure, 20, 1681-1691.
[Huang 2016] Huang, W.; Zhang, Z.; Barros-Alvarez, X.; Koh, C.Y.; Ranade, R.M.; Gillespie, J.R.; Creason, S.A.; Shibata, S.; Verlinde, C.L.M.J.; Hol, W.G.J.; Buckner, F.S.; Fan, E. Structure-guided design of novel Trypanosoma brucei methionyl-tRNA synthetase inhibitors (2016), Eur. J. Med. Chem., 124, 1081-1092 .
[Eissa 2016] Eissa, A.G.; Blaxland, J.A.; Williams, R.O.; Metwally, K.A.; El-Adl, S.M.; Lashine, E.L.-S.M.; Baillie, L.W.; Simons, C. Targeting methionyl tRNA synthetase design, synthesis and antibacterial activity against Clostridium difficile of novel 3-biaryl-N-benzylpropan-1-amine derivatives (2016), J. Enzyme Inhib. Med. Chem., 31, 1694-1697 .
[Koh 2014] Koh, C.Y.; Kim, J.E.; Wetzel, A.B.; de van der Schueren, W.J.; Shibata, S.; Ranade, R.M.; Liu, J.; Zhang, Z.; Gillespie, J.R.; Buckner, F.S.; Verlinde, C.L.; Fan, E.; Hol, W.G. Structures of Trypanosoma brucei methionyl-tRNA synthetase with urea-based inhibitors provide guidance for drug design against sleeping sickness (2014), PLoS Negl. Trop. Dis., 8, e2775 .